# Calcium-independent phospholipase A2-gamma (gene PNPLA8, UniProt Q9NP80, HMDBP07945, locus 7q31); also called Intracellular membrane-associated calcium-independent phospholipase A2 gamma, PNPLA-gamma, Patatin-like phospholipase domain-containing protein 8, iPLA2-2, iPLA2-gamma

Organism: Homo sapiens
EC: 3.1.1.-, 3.1.1.5
Location: Cytoplasm; perinuclear region; Golgi apparatus membrane; Endoplasmic reticulum membrane; Single-pass membrane protein; Single-pass membrane protein
General function: Involved in metabolic process
Specific function: Calcium-independent phospholipase A2, which catalyzes the hydrolysis of the sn-2 position of glycerophospholipids, PtdSer and to a lower extent PtdCho. Cleaves membrane phospholipids.
Domains: Patatin (PF01734)

## Reactions
2-lysophosphatidylcholine + Water = Glycerophosphocholine + a carboxylate (experimental data)

## Associated metabolites
Calcium; Glycerophosphocholine; Tridecanoic acid; Myristic acid; Palmitic acid; Heptadecanoyl CoA; Stearic acid; Arachidonic acid; Arachidic acid; Heptadecanoic acid; Pentadecanoic acid; Water; Lysophosphatidylcholine

## Gene Ontology
Biological process: phosphatidylethanolamine catabolic process; arachidonic acid secretion; phosphatidylethanolamine acyl-chain remodeling; phosphatidylcholine acyl-chain remodeling; prostaglandin biosynthetic process; phosphatidylcholine catabolic process; glycerophospholipid biosynthetic process; arachidonic acid metabolic process; linoleic acid metabolic process; cell death
Cellular component: integral to membrane; endoplasmic reticulum membrane; peroxisomal membrane; Golgi membrane; perinuclear region of cytoplasm
Function: binding
Molecular function: lysophospholipase activity; ATP binding; calcium-independent phospholipase A2 activity
Process: lipid metabolic process; primary metabolic process; metabolic process

## References
PMID 14702039, PMID 15489334, PMID 17974005, PMID 12690205, PMID 12853948, PMID 10833412, PMID 10744668, PMID 15629460, PMID 15695510